Lai2014 - Hemiconcerted MWC model of intact calmodulin with two targets (BioModels BIOMD0000000574) (part 1 of 6)

Organism: Mammalia
Publication: PMID 25611683
Annotated as: GO:0004683

Lai2014 - Hemiconcerted MWC model of intact calmodulin with two targets
This model is described in the article:
Modulation of calmodulin lobes by different targets: an allosteric model with hemiconcerted conformational transitions.
Lai M, Brun D, Edelstein SJ, Le Novère N.
PLoS Comput. Biol. 2015 Jan; 11(1): e1004063
Abstract:
Calmodulin is a calcium-binding protein ubiquitous in eukaryotic cells, involved in numerous calcium-regulated biological phenomena, such as synaptic plasticity, muscle contraction, cell cycle, and circadian rhythms. It exibits a characteristic dumbell shape, with two globular domains (N- and C-terminal lobe) joined by a linker region. Each lobe can take alternative conformations, affected by the binding of calcium and target proteins. Calmodulin displays considerable functional flexibility due to its capability to bind different targets, often in a tissue-specific fashion. In various specific physiological environments (e.g. skeletal muscle, neuron dendritic spines) several targets compete for the same calmodulin pool, regulating its availability and affinity for calcium. In this work, we sought to understand the general principles underlying calmodulin modulation by different target proteins, and to account for simultaneous effects of multiple competing targets, thus enabling a more realistic simulation of calmodulin-dependent pathways. We built a mechanistic allosteric model of calmodulin, based on an hemiconcerted framework: each calmodulin lobe can exist in two conformations in thermodynamic equilibrium, with different affinities for calcium and different affinities for each target. Each lobe was allowed to switch conformation on its own. The model was parameterised and validated against experimental data from the literature. In spite of its simplicity, a two-state allosteric model was able to satisfactorily represent several sets of experiments, in particular the binding of calcium on intact and truncated calmodulin and the effect of different skMLCK peptides on calmodulin's saturation curve. The model can also be readily extended to include multiple targets. We show that some targets stabilise the low calcium affinity T state while others stabilise the high affinity R state. Most of the effects produced by calmodulin targets can be explained as modulation of a pre-existing dynamic equilibrium between different conformations of calmodulin's lobes, in agreement with linkage theory and MWC-type models.

Compartments: cytosol (size 1) GO:0005829

Species
- cam_RR_0_0: initial 0; KEGG C00391
- cam_RR_0_rbp: initial 0; InterPro IPR020636; KEGG C00391
- cam_RR_0_tbp: initial 0; UniProt Q92686 NRGN; KEGG C00391
- cam_RR_A_0: initial 0; KEGG C00391
- cam_RR_A_rbp: initial 0; InterPro IPR020636; KEGG C00391
- cam_RR_A_tbp: initial 0; UniProt Q92686 NRGN; KEGG C00391
- cam_RR_B_0: initial 0; KEGG C00391
- cam_RR_B_rbp: initial 0; InterPro IPR020636; KEGG C00391
- cam_RR_B_tbp: initial 0; UniProt Q92686 NRGN; KEGG C00391
- cam_RR_C_0: initial 0; KEGG C00391
- cam_RR_C_rbp: initial 0; InterPro IPR020636; KEGG C00391
- cam_RR_C_tbp: initial 0; UniProt Q92686 NRGN; KEGG C00391
- cam_RR_D_0: initial 0; KEGG C00391
- cam_RR_D_rbp: initial 0; InterPro IPR020636; KEGG C00391
- cam_RR_D_tbp: initial 0; UniProt Q92686 NRGN; KEGG C00391
- cam_RR_AB_0: initial 0; KEGG C00391
- cam_RR_AB_rbp: initial 0; InterPro IPR020636; KEGG C00391
- cam_RR_AB_tbp: initial 0; UniProt Q92686 NRGN; KEGG C00391
- cam_RR_AC_0: initial 0; KEGG C00391
- cam_RR_AC_rbp: initial 0; InterPro IPR020636; KEGG C00391
- cam_RR_AC_tbp: initial 0; UniProt Q92686 NRGN; KEGG C00391
- cam_RR_AD_0: initial 0; KEGG C00391
- cam_RR_AD_rbp: initial 0; InterPro IPR020636; KEGG C00391
- cam_RR_AD_tbp: initial 0; UniProt Q92686 NRGN; KEGG C00391
- cam_RR_BC_0: initial 0; KEGG C00391
- cam_RR_BC_rbp: initial 0; InterPro IPR020636; KEGG C00391
- cam_RR_BC_tbp: initial 0; UniProt Q92686 NRGN; KEGG C00391
- cam_RR_BD_0: initial 0; KEGG C00391
- cam_RR_BD_rbp: initial 0; InterPro IPR020636; KEGG C00391
- cam_RR_BD_tbp: initial 0; UniProt Q92686 NRGN; KEGG C00391
- cam_RR_CD_0: initial 0; KEGG C00391
- cam_RR_CD_rbp: initial 0; InterPro IPR020636; KEGG C00391
- cam_RR_CD_tbp: initial 0; UniProt Q92686 NRGN; KEGG C00391
- cam_RR_ABC_0: initial 0; KEGG C00391
- cam_RR_ABC_rbp: initial 0; InterPro IPR020636; KEGG C00391
- cam_RR_ABC_tbp: initial 0; UniProt Q92686 NRGN; KEGG C00391
- cam_RR_ABD_0: initial 0; KEGG C00391
- cam_RR_ABD_rbp: initial 0; InterPro IPR020636; KEGG C00391
- cam_RR_ABD_tbp: initial 0; UniProt Q92686 NRGN; KEGG C00391
- cam_RR_ACD_0: initial 0; KEGG C00391
- cam_RR_ACD_rbp: initial 0; InterPro IPR020636; KEGG C00391
- cam_RR_ACD_tbp: initial 0; UniProt Q92686 NRGN; KEGG C00391
- cam_RR_BCD_0: initial 0; KEGG C00391
- cam_RR_BCD_rbp: initial 0; InterPro IPR020636; KEGG C00391
- cam_RR_BCD_tbp: initial 0; UniProt Q92686 NRGN; KEGG C00391
- cam_RR_ABCD_0: initial 0; KEGG C00391
- cam_RR_ABCD_rbp: initial 0; InterPro IPR020636; KEGG C00391
- cam_RR_ABCD_tbp: initial 0; UniProt Q92686 NRGN; KEGG C00391
- cam_RT_0_0: initial 0; KEGG C00391
- cam_RT_0_rbp: initial 0; InterPro IPR020636; KEGG C00391
- cam_RT_0_tbp: initial 0; UniProt Q92686 NRGN; KEGG C00391
- cam_RT_A_0: initial 0; KEGG C00391
- cam_RT_A_rbp: initial 0; InterPro IPR020636; KEGG C00391
- cam_RT_A_tbp: initial 0; UniProt Q92686 NRGN; KEGG C00391
- cam_RT_B_0: initial 0; KEGG C00391
- cam_RT_B_rbp: initial 0; InterPro IPR020636; KEGG C00391
- cam_RT_B_tbp: initial 0; UniProt Q92686 NRGN; KEGG C00391
- cam_RT_C_0: initial 0; KEGG C00391
- cam_RT_C_rbp: initial 0; InterPro IPR020636; KEGG C00391
- cam_RT_C_tbp: initial 0; UniProt Q92686 NRGN; KEGG C00391
- cam_RT_D_0: initial 0; KEGG C00391
- cam_RT_D_rbp: initial 0; InterPro IPR020636; KEGG C00391
- cam_RT_D_tbp: initial 0; UniProt Q92686 NRGN; KEGG C00391
- cam_RT_AB_0: initial 0; KEGG C00391
- cam_RT_AB_rbp: initial 0; InterPro IPR020636; KEGG C00391
- cam_RT_AB_tbp: initial 0; UniProt Q92686 NRGN; KEGG C00391
- cam_RT_AC_0: initial 0; KEGG C00391
- cam_RT_AC_rbp: initial 0; InterPro IPR020636; KEGG C00391
- cam_RT_AC_tbp: initial 0; UniProt Q92686 NRGN; KEGG C00391
- cam_RT_AD_0: initial 0; KEGG C00391
- cam_RT_AD_rbp: initial 0; InterPro IPR020636; KEGG C00391
- cam_RT_AD_tbp: initial 0; UniProt Q92686 NRGN; KEGG C00391
- cam_RT_BC_0: initial 0; KEGG C00391
- cam_RT_BC_rbp: initial 0; InterPro IPR020636; KEGG C00391
- cam_RT_BC_tbp: initial 0; UniProt Q92686 NRGN; KEGG C00391
- cam_RT_BD_0: initial 0; KEGG C00391
- cam_RT_BD_rbp: initial 0; InterPro IPR020636; KEGG C00391
- cam_RT_BD_tbp: initial 0; UniProt Q92686 NRGN; KEGG C00391
- cam_RT_CD_0: initial 0; KEGG C00391
- cam_RT_CD_rbp: initial 0; InterPro IPR020636; KEGG C00391
- cam_RT_CD_tbp: initial 0; UniProt Q92686 NRGN; KEGG C00391
- cam_RT_ABC_0: initial 0; KEGG C00391
- cam_RT_ABC_rbp: initial 0; InterPro IPR020636; KEGG C00391
- cam_RT_ABC_tbp: initial 0; UniProt Q92686 NRGN; KEGG C00391
- cam_RT_ABD_0: initial 0; KEGG C00391
- cam_RT_ABD_rbp: initial 0; InterPro IPR020636; KEGG C00391
- cam_RT_ABD_tbp: initial 0; UniProt Q92686 NRGN; KEGG C00391
- cam_RT_ACD_0: initial 0; KEGG C00391
- cam_RT_ACD_rbp: initial 0; InterPro IPR020636; KEGG C00391
- cam_RT_ACD_tbp: initial 0; UniProt Q92686 NRGN; KEGG C00391
- cam_RT_BCD_0: initial 0; KEGG C00391
- cam_RT_BCD_rbp: initial 0; InterPro IPR020636; KEGG C00391
- cam_RT_BCD_tbp: initial 0; UniProt Q92686 NRGN; KEGG C00391
- cam_RT_ABCD_0: initial 0; KEGG C00391
- cam_RT_ABCD_rbp: initial 0; InterPro IPR020636; KEGG C00391
- cam_RT_ABCD_tbp: initial 0; UniProt Q92686 NRGN; KEGG C00391
- cam_TR_0_0: initial 0; KEGG C00391
- cam_TR_0_rbp: initial 0; InterPro IPR020636; KEGG C00391
- cam_TR_0_tbp: initial 0; UniProt Q92686 NRGN; KEGG C00391
- cam_TR_A_0: initial 0; KEGG C00391
- cam_TR_A_rbp: initial 0; KEGG C00391
- cam_TR_A_tbp: initial 0; UniProt Q92686 NRGN; KEGG C00391
- cam_TR_B_0: initial 0; KEGG C00391
- cam_TR_B_rbp: initial 0; InterPro IPR020636; KEGG C00391
- cam_TR_B_tbp: initial 0; UniProt Q92686 NRGN; KEGG C00391
- cam_TR_C_0: initial 0; KEGG C00391
- cam_TR_C_rbp: initial 0; InterPro IPR020636; KEGG C00391
- cam_TR_C_tbp: initial 0; UniProt Q92686 NRGN; KEGG C00391
- cam_TR_D_0: initial 0; KEGG C00391
- cam_TR_D_rbp: initial 0; InterPro IPR020636; KEGG C00391
- cam_TR_D_tbp: initial 0; UniProt Q92686 NRGN; KEGG C00391
- cam_TR_AB_0: initial 0; KEGG C00391
- cam_TR_AB_rbp: initial 0; InterPro IPR020636; KEGG C00391
- cam_TR_AB_tbp: initial 0; UniProt Q92686 NRGN; KEGG C00391
- cam_TR_AC_0: initial 0; KEGG C00391
- cam_TR_AC_rbp: initial 0; InterPro IPR020636; KEGG C00391
- cam_TR_AC_tbp: initial 0; UniProt Q92686 NRGN; KEGG C00391
- cam_TR_AD_0: initial 0; KEGG C00391
- cam_TR_AD_rbp: initial 0; InterPro IPR020636; KEGG C00391
- cam_TR_AD_tbp: initial 0; UniProt Q92686 NRGN; KEGG C00391
- cam_TR_BC_0: initial 0; KEGG C00391
- cam_TR_BC_rbp: initial 0; InterPro IPR020636; KEGG C00391
- cam_TR_BC_tbp: initial 0; UniProt Q92686 NRGN; KEGG C00391
- cam_TR_BD_0: initial 0; KEGG C00391
- cam_TR_BD_rbp: initial 0; InterPro IPR020636; KEGG C00391
- cam_TR_BD_tbp: initial 0; UniProt Q92686 NRGN; KEGG C00391
- cam_TR_CD_0: initial 0; KEGG C00391
- cam_TR_CD_rbp: initial 0; InterPro IPR020636; KEGG C00391
- cam_TR_CD_tbp: initial 0; UniProt Q92686 NRGN; KEGG C00391
- cam_TR_ABC_0: initial 0; KEGG C00391
- cam_TR_ABC_rbp: initial 0; InterPro IPR020636; KEGG C00391
- cam_TR_ABC_tbp: initial 0; UniProt Q92686 NRGN; KEGG C00391
- cam_TR_ABD_0: initial 0; KEGG C00391
- cam_TR_ABD_rbp: initial 0; InterPro IPR020636; KEGG C00391
- cam_TR_ABD_tbp: initial 0; UniProt Q92686 NRGN; KEGG C00391
- cam_TR_ACD_0: initial 0; KEGG C00391
- cam_TR_ACD_rbp: initial 0; InterPro IPR020636; KEGG C00391
- cam_TR_ACD_tbp: initial 0; UniProt Q92686 NRGN; KEGG C00391
- cam_TR_BCD_0: initial 0; KEGG C00391
- cam_TR_BCD_rbp: initial 0; InterPro IPR020636; KEGG C00391
- cam_TR_BCD_tbp: initial 0; UniProt Q92686 NRGN; KEGG C00391
- cam_TR_ABCD_0: initial 0; KEGG C00391
- cam_TR_ABCD_rbp: initial 0; InterPro IPR020636; KEGG C00391
- cam_TR_ABCD_tbp: initial 0; UniProt Q92686 NRGN; KEGG C00391
- cam_TT_0_0: initial 3.3e-05; KEGG C00391
- cam_TT_0_rbp: initial 0; InterPro IPR020636; KEGG C00391
- cam_TT_0_tbp: initial 0; UniProt Q92686 NRGN; KEGG C00391
- cam_TT_A_0: initial 0; KEGG C00391
- cam_TT_A_rbp: initial 0; InterPro IPR020636; KEGG C00391
- cam_TT_A_tbp: initial 0; UniProt Q92686 NRGN; KEGG C00391
- cam_TT_B_0: initial 0; KEGG C00391
- cam_TT_B_rbp: initial 0; InterPro IPR020636; KEGG C00391
- cam_TT_B_tbp: initial 0; UniProt Q92686 NRGN; KEGG C00391
- cam_TT_C_0: initial 0; KEGG C00391
- cam_TT_C_rbp: initial 0; InterPro IPR020636; KEGG C00391
- cam_TT_C_tbp: initial 0; UniProt Q92686 NRGN; KEGG C00391
- cam_TT_D_0: initial 0; KEGG C00391
- cam_TT_D_rbp: initial 0; InterPro IPR020636; KEGG C00391
- cam_TT_D_tbp: initial 0; UniProt Q92686 NRGN; KEGG C00391
- cam_TT_AB_0: initial 0; KEGG C00391
- cam_TT_AB_rbp: initial 0; InterPro IPR020636; KEGG C00391
- cam_TT_AB_tbp: initial 0; UniProt Q92686 NRGN; KEGG C00391
- cam_TT_AC_0: initial 0; KEGG C00391
- cam_TT_AC_rbp: initial 0; InterPro IPR020636; KEGG C00391
- cam_TT_AC_tbp: initial 0; UniProt Q92686 NRGN; KEGG C00391
- cam_TT_AD_0: initial 0; KEGG C00391
- cam_TT_AD_rbp: initial 0; InterPro IPR020636; KEGG C00391
- cam_TT_AD_tbp: initial 0; UniProt Q92686 NRGN; KEGG C00391
- cam_TT_BC_0: initial 0; KEGG C00391
- cam_TT_BC_rbp: initial 0; InterPro IPR020636; KEGG C00391
- cam_TT_BC_tbp: initial 0; UniProt Q92686 NRGN; KEGG C00391
- cam_TT_BD_0: initial 0; KEGG C00391
- cam_TT_BD_rbp: initial 0; InterPro IPR003966; KEGG C00391
- cam_TT_BD_tbp: initial 0; UniProt Q92686 NRGN; KEGG C00391
- cam_TT_CD_0: initial 0; KEGG C00391
- cam_TT_CD_rbp: initial 0; InterPro IPR020636; KEGG C00391
- cam_TT_CD_tbp: initial 0; UniProt Q92686 NRGN; KEGG C00391
- cam_TT_ABC_0: initial 0; KEGG C00391
- cam_TT_ABC_rbp: initial 0; InterPro IPR020636; KEGG C00391
- cam_TT_ABC_tbp: initial 0; UniProt Q92686 NRGN; KEGG C00391
- cam_TT_ABD_0: initial 0; KEGG C00391
- cam_TT_ABD_rbp: initial 0; InterPro IPR020636; KEGG C00391
- cam_TT_ABD_tbp: initial 0; UniProt Q92686 NRGN; KEGG C00391
- cam_TT_ACD_0: initial 0; KEGG C00391
- cam_TT_ACD_rbp: initial 0; InterPro IPR020636; KEGG C00391
- cam_TT_ACD_tbp: initial 0; UniProt Q92686 NRGN; KEGG C00391
- cam_TT_BCD_0: initial 0; KEGG C00391
- cam_TT_BCD_rbp: initial 0; InterPro IPR020636; KEGG C00391
- cam_TT_BCD_tbp: initial 0; UniProt Q92686 NRGN; KEGG C00391
- cam_TT_ABCD_0: initial 0; KEGG C00391
- cam_TT_ABCD_rbp: initial 0; InterPro IPR020636; KEGG C00391
- cam_TT_ABCD_tbp: initial 0; UniProt Q92686 NRGN; KEGG C00391
- ca: initial 0; fixed; CHEBI:29108
- rbp: initial 0.000146; InterPro IPR020636
- tbp: initial 0; UniProt Q92686 NRGN

Reactions
1. rbp binding to cam_RR_0_0: rbp + cam_RR_0_0 <=> cam_RR_0_rbp
   modifiers: rbp, cam_RR_0_0, cam_RR_0_rbp
   rate = cytosol * (kon_rbp * rbp * cam_RR_0_0 - koff_rbp_RR * cam_RR_0_rbp)
2. tbp binding to cam_RR_0_0: tbp + cam_RR_0_0 <=> cam_RR_0_tbp
   modifiers: tbp, cam_RR_0_0, cam_RR_0_tbp
   rate = cytosol * (kon_tbp * tbp * cam_RR_0_0 - koff_tbp_RR * cam_RR_0_tbp)
3. ca binding to cam_RR_0_0 on site A: ca + cam_RR_0_0 <=> cam_RR_A_0
   modifiers: ca, cam_RR_0_0, cam_RR_A_0
   rate = cytosol * (kon_AR * ca * cam_RR_0_0 - koff_AR * cam_RR_A_0)
4. rbp binding to cam_RR_A_0: rbp + cam_RR_A_0 <=> cam_RR_A_rbp
   modifiers: rbp, cam_RR_A_0, cam_RR_A_rbp
   rate = cytosol * (kon_rbp * rbp * cam_RR_A_0 - koff_rbp_RR * cam_RR_A_rbp)
5. ca binding to cam_RR_0_rbp on site A: ca + cam_RR_0_rbp <=> cam_RR_A_rbp
   modifiers: ca, cam_RR_0_rbp, cam_RR_A_rbp
   rate = cytosol * (kon_AR * ca * cam_RR_0_rbp - koff_AR * cam_RR_A_rbp)
6. tbp binding to cam_RR_A_0: tbp + cam_RR_A_0 <=> cam_RR_A_tbp
   modifiers: tbp, cam_RR_A_0, cam_RR_A_tbp
   rate = cytosol * (kon_tbp * tbp * cam_RR_A_0 - koff_tbp_RR * cam_RR_A_tbp)
7. ca binding to cam_RR_0_tbp on site A: ca + cam_RR_0_tbp <=> cam_RR_A_tbp
   modifiers: ca, cam_RR_0_tbp, cam_RR_A_tbp
   rate = cytosol * (kon_AR * ca * cam_RR_0_tbp - koff_AR * cam_RR_A_tbp)
8. ca binding to cam_RR_0_0 on site B: ca + cam_RR_0_0 <=> cam_RR_B_0
   modifiers: ca, cam_RR_0_0, cam_RR_B_0
   rate = cytosol * (kon_BR * ca * cam_RR_0_0 - koff_BR * cam_RR_B_0)
9. rbp binding to cam_RR_B_0: rbp + cam_RR_B_0 <=> cam_RR_B_rbp
   modifiers: rbp, cam_RR_B_0, cam_RR_B_rbp
   rate = cytosol * (kon_rbp * rbp * cam_RR_B_0 - koff_rbp_RR * cam_RR_B_rbp)
10. ca binding to cam_RR_0_rbp on site B: ca + cam_RR_0_rbp <=> cam_RR_B_rbp
   modifiers: ca, cam_RR_0_rbp, cam_RR_B_rbp
   rate = cytosol * (kon_BR * ca * cam_RR_0_rbp - koff_BR * cam_RR_B_rbp)
11. tbp binding to cam_RR_B_0: tbp + cam_RR_B_0 <=> cam_RR_B_tbp
   modifiers: tbp, cam_RR_B_0, cam_RR_B_tbp
   rate = cytosol * (kon_tbp * tbp * cam_RR_B_0 - koff_tbp_RR * cam_RR_B_tbp)
12. ca binding to cam_RR_0_tbp on site B: ca + cam_RR_0_tbp <=> cam_RR_B_tbp
   modifiers: ca, cam_RR_0_tbp, cam_RR_B_tbp
   rate = cytosol * (kon_BR * ca * cam_RR_0_tbp - koff_BR * cam_RR_B_tbp)
13. ca binding to cam_RR_0_0 on site C: ca + cam_RR_0_0 <=> cam_RR_C_0
   modifiers: ca, cam_RR_0_0, cam_RR_C_0
   rate = cytosol * (kon_CR * ca * cam_RR_0_0 - koff_CR * cam_RR_C_0)
14. rbp binding to cam_RR_C_0: rbp + cam_RR_C_0 <=> cam_RR_C_rbp
   modifiers: rbp, cam_RR_C_0, cam_RR_C_rbp
   rate = cytosol * (kon_rbp * rbp * cam_RR_C_0 - koff_rbp_RR * cam_RR_C_rbp)
15. ca binding to cam_RR_0_rbp on site C: ca + cam_RR_0_rbp <=> cam_RR_C_rbp
   modifiers: ca, cam_RR_0_rbp, cam_RR_C_rbp
   rate = cytosol * (kon_CR * ca * cam_RR_0_rbp - koff_CR * cam_RR_C_rbp)
16. tbp binding to cam_RR_C_0: tbp + cam_RR_C_0 <=> cam_RR_C_tbp
   modifiers: tbp, cam_RR_C_0, cam_RR_C_tbp
   rate = cytosol * (kon_tbp * tbp * cam_RR_C_0 - koff_tbp_RR * cam_RR_C_tbp)
17. ca binding to cam_RR_0_tbp on site C: ca + cam_RR_0_tbp <=> cam_RR_C_tbp
   modifiers: ca, cam_RR_0_tbp, cam_RR_C_tbp
   rate = cytosol * (kon_CR * ca * cam_RR_0_tbp - koff_CR * cam_RR_C_tbp)
18. ca binding to cam_RR_0_0 on site D: ca + cam_RR_0_0 <=> cam_RR_D_0
   modifiers: ca, cam_RR_0_0, cam_RR_D_0
   rate = cytosol * (kon_DR * ca * cam_RR_0_0 - koff_DR * cam_RR_D_0)
19. rbp binding to cam_RR_D_0: rbp + cam_RR_D_0 <=> cam_RR_D_rbp
   modifiers: rbp, cam_RR_D_0, cam_RR_D_rbp
   rate = cytosol * (kon_rbp * rbp * cam_RR_D_0 - koff_rbp_RR * cam_RR_D_rbp)
20. ca binding to cam_RR_0_rbp on site D: ca + cam_RR_0_rbp <=> cam_RR_D_rbp
   modifiers: ca, cam_RR_0_rbp, cam_RR_D_rbp
   rate = cytosol * (kon_DR * ca * cam_RR_0_rbp - koff_DR * cam_RR_D_rbp)
21. tbp binding to cam_RR_D_0: tbp + cam_RR_D_0 <=> cam_RR_D_tbp
   modifiers: tbp, cam_RR_D_0, cam_RR_D_tbp
   rate = cytosol * (kon_tbp * tbp * cam_RR_D_0 - koff_tbp_RR * cam_RR_D_tbp)
22. ca binding to cam_RR_0_tbp on site D: ca + cam_RR_0_tbp <=> cam_RR_D_tbp
   modifiers: ca, cam_RR_0_tbp, cam_RR_D_tbp
   rate = cytosol * (kon_DR * ca * cam_RR_0_tbp - koff_DR * cam_RR_D_tbp)
23. ca binding to cam_RR_B_0 on site A: ca + cam_RR_B_0 <=> cam_RR_AB_0
   modifiers: ca, cam_RR_B_0, cam_RR_AB_0
   rate = cytosol * (kon_AR * ca * cam_RR_B_0 - koff_AR * cam_RR_AB_0)
24. ca binding to cam_RR_A_0 on site B: ca + cam_RR_A_0 <=> cam_RR_AB_0
   modifiers: ca, cam_RR_A_0, cam_RR_AB_0
   rate = cytosol * (kon_BR * ca * cam_RR_A_0 - koff_BR * cam_RR_AB_0)
25. rbp binding to cam_RR_AB_0: rbp + cam_RR_AB_0 <=> cam_RR_AB_rbp
   modifiers: rbp, cam_RR_AB_0, cam_RR_AB_rbp
   rate = cytosol * (kon_rbp * rbp * cam_RR_AB_0 - koff_rbp_RR * cam_RR_AB_rbp)
26. ca binding to cam_RR_B_rbp on site A: ca + cam_RR_B_rbp <=> cam_RR_AB_rbp
   modifiers: ca, cam_RR_B_rbp, cam_RR_AB_rbp
   rate = cytosol * (kon_AR * ca * cam_RR_B_rbp - koff_AR * cam_RR_AB_rbp)
27. ca binding to cam_RR_A_rbp on site B: ca + cam_RR_A_rbp <=> cam_RR_AB_rbp
   modifiers: ca, cam_RR_A_rbp, cam_RR_AB_rbp
   rate = cytosol * (kon_BR * ca * cam_RR_A_rbp - koff_BR * cam_RR_AB_rbp)
28. tbp binding to cam_RR_AB_0: tbp + cam_RR_AB_0 <=> cam_RR_AB_tbp
   modifiers: tbp, cam_RR_AB_0, cam_RR_AB_tbp
   rate = cytosol * (kon_tbp * tbp * cam_RR_AB_0 - koff_tbp_RR * cam_RR_AB_tbp)
29. ca binding to cam_RR_B_tbp on site A: ca + cam_RR_B_tbp <=> cam_RR_AB_tbp
   modifiers: ca, cam_RR_B_tbp, cam_RR_AB_tbp
   rate = cytosol * (kon_AR * ca * cam_RR_B_tbp - koff_AR * cam_RR_AB_tbp)
30. ca binding to cam_RR_A_tbp on site B: ca + cam_RR_A_tbp <=> cam_RR_AB_tbp
   modifiers: ca, cam_RR_A_tbp, cam_RR_AB_tbp
   rate = cytosol * (kon_BR * ca * cam_RR_A_tbp - koff_BR * cam_RR_AB_tbp)
31. ca binding to cam_RR_C_0 on site A: ca + cam_RR_C_0 <=> cam_RR_AC_0
   modifiers: ca, cam_RR_C_0, cam_RR_AC_0
   rate = cytosol * (kon_AR * ca * cam_RR_C_0 - koff_AR * cam_RR_AC_0)
32. ca binding to cam_RR_A_0 on site C: ca + cam_RR_A_0 <=> cam_RR_AC_0
   modifiers: ca, cam_RR_A_0, cam_RR_AC_0
   rate = cytosol * (kon_CR * ca * cam_RR_A_0 - koff_CR * cam_RR_AC_0)
33. rbp binding to cam_RR_AC_0: rbp + cam_RR_AC_0 <=> cam_RR_AC_rbp
   modifiers: rbp, cam_RR_AC_0, cam_RR_AC_rbp
   rate = cytosol * (kon_rbp * rbp * cam_RR_AC_0 - koff_rbp_RR * cam_RR_AC_rbp)
34. ca binding to cam_RR_C_rbp on site A: ca + cam_RR_C_rbp <=> cam_RR_AC_rbp
   modifiers: ca, cam_RR_C_rbp, cam_RR_AC_rbp
   rate = cytosol * (kon_AR * ca * cam_RR_C_rbp - koff_AR * cam_RR_AC_rbp)
35. ca binding to cam_RR_A_rbp on site C: ca + cam_RR_A_rbp <=> cam_RR_AC_rbp
   modifiers: ca, cam_RR_A_rbp, cam_RR_AC_rbp
   rate = cytosol * (kon_CR * ca * cam_RR_A_rbp - koff_CR * cam_RR_AC_rbp)
36. tbp binding to cam_RR_AC_0: tbp + cam_RR_AC_0 <=> cam_RR_AC_tbp
   modifiers: tbp, cam_RR_AC_0, cam_RR_AC_tbp
   rate = cytosol * (kon_tbp * tbp * cam_RR_AC_0 - koff_tbp_RR * cam_RR_AC_tbp)
37. ca binding to cam_RR_C_tbp on site A: ca + cam_RR_C_tbp <=> cam_RR_AC_tbp
   modifiers: ca, cam_RR_C_tbp, cam_RR_AC_tbp
   rate = cytosol * (kon_AR * ca * cam_RR_C_tbp - koff_AR * cam_RR_AC_tbp)
38. ca binding to cam_RR_A_tbp on site C: ca + cam_RR_A_tbp <=> cam_RR_AC_tbp
   modifiers: ca, cam_RR_A_tbp, cam_RR_AC_tbp
   rate = cytosol * (kon_CR * ca * cam_RR_A_tbp - koff_CR * cam_RR_AC_tbp)
39. ca binding to cam_RR_D_0 on site A: ca + cam_RR_D_0 <=> cam_RR_AD_0
   modifiers: ca, cam_RR_D_0, cam_RR_AD_0
   rate = cytosol * (kon_AR * ca * cam_RR_D_0 - koff_AR * cam_RR_AD_0)
40. ca binding to cam_RR_A_0 on site D: ca + cam_RR_A_0 <=> cam_RR_AD_0
   modifiers: ca, cam_RR_A_0, cam_RR_AD_0
   rate = cytosol * (kon_DR * ca * cam_RR_A_0 - koff_DR * cam_RR_AD_0)
41. rbp binding to cam_RR_AD_0: rbp + cam_RR_AD_0 <=> cam_RR_AD_rbp
   modifiers: rbp, cam_RR_AD_0, cam_RR_AD_rbp
   rate = cytosol * (kon_rbp * rbp * cam_RR_AD_0 - koff_rbp_RR * cam_RR_AD_rbp)
42. ca binding to cam_RR_D_rbp on site A: ca + cam_RR_D_rbp <=> cam_RR_AD_rbp
   modifiers: ca, cam_RR_D_rbp, cam_RR_AD_rbp
   rate = cytosol * (kon_AR * ca * cam_RR_D_rbp - koff_AR * cam_RR_AD_rbp)
43. ca binding to cam_RR_A_rbp on site D: ca + cam_RR_A_rbp <=> cam_RR_AD_rbp
   modifiers: ca, cam_RR_A_rbp, cam_RR_AD_rbp
   rate = cytosol * (kon_DR * ca * cam_RR_A_rbp - koff_DR * cam_RR_AD_rbp)
44. tbp binding to cam_RR_AD_0: tbp + cam_RR_AD_0 <=> cam_RR_AD_tbp
   modifiers: tbp, cam_RR_AD_0, cam_RR_AD_tbp
   rate = cytosol * (kon_tbp * tbp * cam_RR_AD_0 - koff_tbp_RR * cam_RR_AD_tbp)
45. ca binding to cam_RR_D_tbp on site A: ca + cam_RR_D_tbp <=> cam_RR_AD_tbp
   modifiers: ca, cam_RR_D_tbp, cam_RR_AD_tbp
   rate = cytosol * (kon_AR * ca * cam_RR_D_tbp - koff_AR * cam_RR_AD_tbp)
46. ca binding to cam_RR_A_tbp on site D: ca + cam_RR_A_tbp <=> cam_RR_AD_tbp
   modifiers: ca, cam_RR_A_tbp, cam_RR_AD_tbp
   rate = cytosol * (kon_DR * ca * cam_RR_A_tbp - koff_DR * cam_RR_AD_tbp)
47. ca binding to cam_RR_C_0 on site B: ca + cam_RR_C_0 <=> cam_RR_BC_0
   modifiers: ca, cam_RR_C_0, cam_RR_BC_0
   rate = cytosol * (kon_BR * ca * cam_RR_C_0 - koff_BR * cam_RR_BC_0)
48. ca binding to cam_RR_B_0 on site C: ca + cam_RR_B_0 <=> cam_RR_BC_0
   modifiers: ca, cam_RR_B_0, cam_RR_BC_0
   rate = cytosol * (kon_CR * ca * cam_RR_B_0 - koff_CR * cam_RR_BC_0)
49. rbp binding to cam_RR_BC_0: rbp + cam_RR_BC_0 <=> cam_RR_BC_rbp
   modifiers: rbp, cam_RR_BC_0, cam_RR_BC_rbp
   rate = cytosol * (kon_rbp * rbp * cam_RR_BC_0 - koff_rbp_RR * cam_RR_BC_rbp)
50. ca binding to cam_RR_C_rbp on site B: ca + cam_RR_C_rbp <=> cam_RR_BC_rbp
   modifiers: ca, cam_RR_C_rbp, cam_RR_BC_rbp
   rate = cytosol * (kon_BR * ca * cam_RR_C_rbp - koff_BR * cam_RR_BC_rbp)
51. ca binding to cam_RR_B_rbp on site C: ca + cam_RR_B_rbp <=> cam_RR_BC_rbp
   modifiers: ca, cam_RR_B_rbp, cam_RR_BC_rbp
   rate = cytosol * (kon_CR * ca * cam_RR_B_rbp - koff_CR * cam_RR_BC_rbp)
52. tbp binding to cam_RR_BC_0: tbp + cam_RR_BC_0 <=> cam_RR_BC_tbp
   modifiers: tbp, cam_RR_BC_0, cam_RR_BC_tbp
   rate = cytosol * (kon_tbp * tbp * cam_RR_BC_0 - koff_tbp_RR * cam_RR_BC_tbp)
53. ca binding to cam_RR_C_tbp on site B: ca + cam_RR_C_tbp <=> cam_RR_BC_tbp
   modifiers: ca, cam_RR_C_tbp, cam_RR_BC_tbp
   rate = cytosol * (kon_BR * ca * cam_RR_C_tbp - koff_BR * cam_RR_BC_tbp)
54. ca binding to cam_RR_B_tbp on site C: ca + cam_RR_B_tbp <=> cam_RR_BC_tbp
   modifiers: ca, cam_RR_B_tbp, cam_RR_BC_tbp
   rate = cytosol * (kon_CR * ca * cam_RR_B_tbp - koff_CR * cam_RR_BC_tbp)
55. ca binding to cam_RR_D_0 on site B: ca + cam_RR_D_0 <=> cam_RR_BD_0
   modifiers: ca, cam_RR_D_0, cam_RR_BD_0
   rate = cytosol * (kon_BR * ca * cam_RR_D_0 - koff_BR * cam_RR_BD_0)
56. ca binding to cam_RR_B_0 on site D: ca + cam_RR_B_0 <=> cam_RR_BD_0
   modifiers: ca, cam_RR_B_0, cam_RR_BD_0
   rate = cytosol * (kon_DR * ca * cam_RR_B_0 - koff_DR * cam_RR_BD_0)
57. rbp binding to cam_RR_BD_0: rbp + cam_RR_BD_0 <=> cam_RR_BD_rbp
   modifiers: rbp, cam_RR_BD_0, cam_RR_BD_rbp
   rate = cytosol * (kon_rbp * rbp * cam_RR_BD_0 - koff_rbp_RR * cam_RR_BD_rbp)
58. ca binding to cam_RR_D_rbp on site B: ca + cam_RR_D_rbp <=> cam_RR_BD_rbp
   modifiers: ca, cam_RR_D_rbp, cam_RR_BD_rbp
   rate = cytosol * (kon_BR * ca * cam_RR_D_rbp - koff_BR * cam_RR_BD_rbp)
59. ca binding to cam_RR_B_rbp on site D: ca + cam_RR_B_rbp <=> cam_RR_BD_rbp
   modifiers: ca, cam_RR_B_rbp, cam_RR_BD_rbp
   rate = cytosol * (kon_DR * ca * cam_RR_B_rbp - koff_DR * cam_RR_BD_rbp)
60. tbp binding to cam_RR_BD_0: tbp + cam_RR_BD_0 <=> cam_RR_BD_tbp
   modifiers: tbp, cam_RR_BD_0, cam_RR_BD_tbp
   rate = cytosol * (kon_tbp * tbp * cam_RR_BD_0 - koff_tbp_RR * cam_RR_BD_tbp)
61. ca binding to cam_RR_D_tbp on site B: ca + cam_RR_D_tbp <=> cam_RR_BD_tbp
   modifiers: ca, cam_RR_D_tbp, cam_RR_BD_tbp
   rate = cytosol * (kon_BR * ca * cam_RR_D_tbp - koff_BR * cam_RR_BD_tbp)
62. ca binding to cam_RR_B_tbp on site D: ca + cam_RR_B_tbp <=> cam_RR_BD_tbp
   modifiers: ca, cam_RR_B_tbp, cam_RR_BD_tbp
   rate = cytosol * (kon_DR * ca * cam_RR_B_tbp - koff_DR * cam_RR_BD_tbp)
63. ca binding to cam_RR_D_0 on site C: ca + cam_RR_D_0 <=> cam_RR_CD_0
   modifiers: ca, cam_RR_D_0, cam_RR_CD_0
   rate = cytosol * (kon_CR * ca * cam_RR_D_0 - koff_CR * cam_RR_CD_0)
64. ca binding to cam_RR_C_0 on site D: ca + cam_RR_C_0 <=> cam_RR_CD_0
   modifiers: ca, cam_RR_C_0, cam_RR_CD_0
   rate = cytosol * (kon_DR * ca * cam_RR_C_0 - koff_DR * cam_RR_CD_0)
65. rbp binding to cam_RR_CD_0: rbp + cam_RR_CD_0 <=> cam_RR_CD_rbp
   modifiers: rbp, cam_RR_CD_0, cam_RR_CD_rbp
   rate = cytosol * (kon_rbp * rbp * cam_RR_CD_0 - koff_rbp_RR * cam_RR_CD_rbp)
66. ca binding to cam_RR_D_rbp on site C: ca + cam_RR_D_rbp <=> cam_RR_CD_rbp
   modifiers: ca, cam_RR_D_rbp, cam_RR_CD_rbp
   rate = cytosol * (kon_CR * ca * cam_RR_D_rbp - koff_CR * cam_RR_CD_rbp)
67. ca binding to cam_RR_C_rbp on site D: ca + cam_RR_C_rbp <=> cam_RR_CD_rbp
   modifiers: ca, cam_RR_C_rbp, cam_RR_CD_rbp
   rate = cytosol * (kon_DR * ca * cam_RR_C_rbp - koff_DR * cam_RR_CD_rbp)
68. tbp binding to cam_RR_CD_0: tbp + cam_RR_CD_0 <=> cam_RR_CD_tbp
   modifiers: tbp, cam_RR_CD_0, cam_RR_CD_tbp
   rate = cytosol * (kon_tbp * tbp * cam_RR_CD_0 - koff_tbp_RR * cam_RR_CD_tbp)
69. ca binding to cam_RR_D_tbp on site C: ca + cam_RR_D_tbp <=> cam_RR_CD_tbp
   modifiers: ca, cam_RR_D_tbp, cam_RR_CD_tbp
   rate = cytosol * (kon_CR * ca * cam_RR_D_tbp - koff_CR * cam_RR_CD_tbp)
70. ca binding to cam_RR_C_tbp on site D: ca + cam_RR_C_tbp <=> cam_RR_CD_tbp
   modifiers: ca, cam_RR_C_tbp, cam_RR_CD_tbp
   rate = cytosol * (kon_DR * ca * cam_RR_C_tbp - koff_DR * cam_RR_CD_tbp)
71. ca binding to cam_RR_BC_0 on site A: ca + cam_RR_BC_0 <=> cam_RR_ABC_0
   modifiers: ca, cam_RR_BC_0, cam_RR_ABC_0
   rate = cytosol * (kon_AR * ca * cam_RR_BC_0 - koff_AR * cam_RR_ABC_0)
72. ca binding to cam_RR_AC_0 on site B: ca + cam_RR_AC_0 <=> cam_RR_ABC_0
   modifiers: ca, cam_RR_AC_0, cam_RR_ABC_0
   rate = cytosol * (kon_BR * ca * cam_RR_AC_0 - koff_BR * cam_RR_ABC_0)
73. ca binding to cam_RR_AB_0 on site C: ca + cam_RR_AB_0 <=> cam_RR_ABC_0
   modifiers: ca, cam_RR_AB_0, cam_RR_ABC_0
   rate = cytosol * (kon_CR * ca * cam_RR_AB_0 - koff_CR * cam_RR_ABC_0)
74. rbp binding to cam_RR_ABC_0: rbp + cam_RR_ABC_0 <=> cam_RR_ABC_rbp
   modifiers: rbp, cam_RR_ABC_0, cam_RR_ABC_rbp
   rate = cytosol * (kon_rbp * rbp * cam_RR_ABC_0 - koff_rbp_RR * cam_RR_ABC_rbp)
75. ca binding to cam_RR_BC_rbp on site A: ca + cam_RR_BC_rbp <=> cam_RR_ABC_rbp
   modifiers: ca, cam_RR_BC_rbp, cam_RR_ABC_rbp
   rate = cytosol * (kon_AR * ca * cam_RR_BC_rbp - koff_AR * cam_RR_ABC_rbp)
76. ca binding to cam_RR_AC_rbp on site B: ca + cam_RR_AC_rbp <=> cam_RR_ABC_rbp
   modifiers: ca, cam_RR_AC_rbp, cam_RR_ABC_rbp
   rate = cytosol * (kon_BR * ca * cam_RR_AC_rbp - koff_BR * cam_RR_ABC_rbp)
77. ca binding to cam_RR_AB_rbp on site C: ca + cam_RR_AB_rbp <=> cam_RR_ABC_rbp
   modifiers: ca, cam_RR_AB_rbp, cam_RR_ABC_rbp
   rate = cytosol * (kon_CR * ca * cam_RR_AB_rbp - koff_CR * cam_RR_ABC_rbp)
78. tbp binding to cam_RR_ABC_0: tbp + cam_RR_ABC_0 <=> cam_RR_ABC_tbp
   modifiers: tbp, cam_RR_ABC_0, cam_RR_ABC_tbp
   rate = cytosol * (kon_tbp * tbp * cam_RR_ABC_0 - koff_tbp_RR * cam_RR_ABC_tbp)
79. ca binding to cam_RR_BC_tbp on site A: ca + cam_RR_BC_tbp <=> cam_RR_ABC_tbp
   modifiers: ca, cam_RR_BC_tbp, cam_RR_ABC_tbp
   rate = cytosol * (kon_AR * ca * cam_RR_BC_tbp - koff_AR * cam_RR_ABC_tbp)